# N-acetylglutamylphosphate reductase (N-acetyl-gamma-glutamyl-phosphate reductase, argC, UniProt P11446)

Organism: Escherichia coli K-12
EC: 1.2.1.38

## Reactions catalysed
N-Acetyl-L-glutamyl 5-phosphate + NADPH + Hydrogen Ion => N-Acetyl-L-glutamate 5-semialdehyde + Phosphate + NADP
N-Acetyl-L-glutamyl 5-phosphate + NADPH + Hydrogen Ion => N-Acetyl-L-glutamate 5-semialdehyde + NADP + Phosphate

## Function
Involved in N-acetyl-gamma-glutamyl-phosphate reductase activity. N-acetyl-L-glutamate 5-semialdehyde + NADP(+) + phosphate = N-acetyl-5-glutamyl phosphate + NADPH.